Candidate Homo sapiens genes, from OCR of the figure and alias matching: TNFRSF17, TNFSF13, ANP32B, TRAF6, CHUK, MAP3K14, MAP4K4, IKBKB, IKBKG, IKBKE, TBK1, CD40, ARHGEF7, ASCC1, H3P40, RELA, SYT1, GORASP1, WNK1, NFKB1, MCL1, BCL2, BCL2L2, BAK1, BAX

Caption: The APRIL/BCMA pathwayAPRIL binds to BCMA with significantly higher affinity than BAFF (∼about 1,000-fold). BCMA interacts with TRAF5 and TRAF6 to transmit signal to activate NF-κB. This leads to upregulation of anti-apoptotic proteins and downregulation of apoptosis regulators Bax and Bak. γ-secretase cleaves the extracellular domain of BCMA to release sBCMA as a decoy for APRIL and may also reduce the efficacy of BCMA-targeted therapy
Paper: Targeting BCMA in multiple myeloma: A comprehensive review of immunotherapeutic strategies and clinical outcomes. Chi Ho Chan, et al. Mol Ther Oncol. 2025 Dec 18;33(4). PMC12466123, F2
Pathway figure: APRIL/BCMA pathwayAPRIL binds to BCMA with significantly higher affinity than BAFF (∼about 1,000-fold)
